Dpysl4 (MGI:MGI:1349764)
Organism: Mus musculus
Type: Gene Ontology causal activity model

Annotated activities:
- Dpysl4 has protein binding; input Dpysl5 [physical interaction: PMID 10956643]